# phytanate---CoA ligase
EC 6.2.1.24
Class: Ligases > Forming carbon-sulfur bonds > Acid-thiol ligases
Systematic name: phytanate:CoA ligase (AMP-forming)
Also called: phytanoyl-CoA ligase

Reaction:
ATP + phytanate + CoA = AMP + diphosphate + phytanoyl-CoA

Reactions in KEGG:
ATP + Phytanate + CoA <=> AMP + Diphosphate + Phytanoyl-CoA (R03631)

Substrates:
ATP; phytanate; CoA

Products:
AMP; diphosphate; phytanoyl-CoA

Comment:
Not identical with EC 6.2.1.20 long-chain-fatty-acid---[acyl-carrier-protein] ligase.

History:
EC 6.2.1.24 created 1989

References:
Muralidharan FN and Muralidharan VB. Phytanoyl-CoA ligase activity in rat liver. Biochem Int 13:123-30 (1986) PMID:3753503
